Candidate Homo sapiens genes, from OCR of the figure and alias matching: PIK3CA, PIK3CB, PIK3CD, PIK3CG, PIK3R3, PIK3R4, PIK3R5, PIK3R6, PIK3R1, PIK3R2, KRAS, HRAS, NRAS, MAP2K7, MAP2K1, MAP2K2, PDK1, PDPK1, ZHX2, ARAF, BRAF, RAF1, CRTC2, AKT1, AKT2, AKT3, EPHB2, MAPK1, MAPK3, CRTC1

Caption: Pharmacological strategies to overcome resistance to apoptosis in cancer cells treated with PI3K/mTOR inhibitors. (A) Many tumor cells have activated receptor tyrosine kinases (RTKs), or cytoplasmic tyrosine kinases, and/or activation of the RAS/RAF/MEK/ERK pathway. Combining TKIs or MEK inhibitors with PI3K/mTOR inhibitors can induce cancer cell death. (B) Pro-apoptotic genes are often silenced epigenetically in tumor cells. HDAC inhibition leads to increased histone acetylation and more open chromatin state at gene regulatory elements. PI3K/mTOR inhibition triggers nuclear accumulation of FOXO transcription factors, which can access pro-apoptotic gene promoters when cells are treated with HDAC inhibitors. (C) Low mitochondrial priming is a significant barrier to apoptotic induction in some cancer cells. BCL2 antagonists can increase priming and lower the threshold for apoptotic induction by PI3K/mTOR inhibitors.
Paper: Achieving cancer cell death with PI3K/mTOR-targeted therapies. Sung Su Yea, et al. Ann N Y Acad Sci. ;1280(1):15-18. PMC3621026, F1a
Pathway figure: Achieving cancer cell death with PI3K/mTOR-targeted therapies
